RHEA:13857: dolichylphosphate-glucose phosphodiesterase

Enzyme classification: EC 3.1.4.48, dolichylphosphate-glucose phosphodiesterase
Equation: a di-trans,poly-cis-dolichyl beta-D-glucosyl phosphate + H2O = a di-trans,poly-cis-dolichyl phosphate + D-glucose + H(+)
Participants:
- a di-trans,poly-cis-dolichyl beta-D-glucosyl phosphate: POLYMER:19502; formula C26H46O9P(C5H8)n-1, charge (-1)(0)n-1; polymer of CHEBI:57525
- H2O [water]: CHEBI:15377; formula H2O, charge 0; SMILES O
- a di-trans,poly-cis-dolichyl phosphate: POLYMER:19498; formula C20H35O4P(C5H8)n-1, charge (-2)(0)n-1; polymer of CHEBI:57683
- D-glucose [D-glucopyranose]: CHEBI:4167; formula C6H12O6, charge 0; SMILES OC[C@H]1OC(O)[C@H](O)[C@@H](O)[C@@H]1O
- H(+) [hydron]: CHEBI:15378; formula H, charge 1; SMILES [H+]
Status: approved, chemically balanced.
Gene Ontology function: GO:0047397 dolichylphosphate-glucose phosphodiesterase activity
Cross-references: MetaCyc 3.1.4.48-RXN; KEGG R01006
Comment: Published in: Crean, E.V. Synthesis and degradation of dolichyl phosphoryl glucose by the cellular slime mold, Dictyostelium discoideum. Biochim. Biophys. Acta 792 (1984) 149–157.
